NAD(+) biosynthesis in Bordetella pertussis (strain Tohama I / ATCC BAA-589 / NCTC 13251)

Class: Cofactor biosynthesis

Sub-pathway: iminoaspartate from L-aspartate (dehydrogenase route)
Step 1 of 1: L-aspartate dehydrogenase 1, gene nadX1 (BP0567), UniProt Q7VS76, EC 1.4.1.21
  L-aspartate + NADP(+) + H2O = oxaloacetate + NH4(+) + NADPH + H(+) [RHEA:11784]
  L-aspartate + NAD(+) + H2O = oxaloacetate + NH4(+) + NADH + H(+) [RHEA:11788]
  Evidence for the pathway: by sequence model
Step 1 of 1: L-aspartate dehydrogenase 2, gene nadX2 (BP1922), UniProt Q7VX83, EC 1.4.1.21
  L-aspartate + NADP(+) + H2O = oxaloacetate + NH4(+) + NADPH + H(+) [RHEA:11784]
  L-aspartate + NAD(+) + H2O = oxaloacetate + NH4(+) + NADH + H(+) [RHEA:11788]
  Function: Specifically catalyzes the NAD or NADP-dependent dehydrogenation of L-aspartate to iminoaspartate.
  Evidence for the pathway: by sequence model

Sub-pathway: nicotinate D-ribonucleotide from nicotinate
Step 1 of 1: Nicotinate phosphoribosyltransferase, gene pncB (BP3583), UniProt Q7VTF7, EC 6.3.4.21
  5-phospho-alpha-D-ribose 1-diphosphate + nicotinate + ATP + H2O = nicotinate beta-D-ribonucleotide + ADP + phosphate + diphosphate [RHEA:36163]
  Function: Catalyzes the synthesis of beta-nicotinate D-ribonucleotide from nicotinate and 5-phospho-D-ribose 1-phosphate at the expense of ATP.
  Evidence for the pathway: by sequence model

Sub-pathway: deamido-NAD(+) from nicotinate D-ribonucleotide
Step 1 of 1: Probable nicotinate-nucleotide adenylyltransferase, gene nadD (BP2311), UniProt Q7VWE6, EC 2.7.7.18
  nicotinate beta-D-ribonucleotide + ATP + H(+) = deamido-NAD(+) + diphosphate [RHEA:22860]
  Function: Catalyzes the reversible adenylation of nicotinate mononucleotide (NaMN) to nicotinic acid adenine dinucleotide (NaAD).
  Evidence for the pathway: by sequence model
